Reaction: 1-Phosphatidyl-1D-myo-inositol 4-phosphate (homo sapiens, C18:1, C18:1) (MNXM146436) + phosphate (MNXM9) = Phosphatidylinositol 4,5-bisphosphate (homo sapiens, C18:1, C18:1) (MNXM146604) + H2O (WATER)
Not balanced or not checked.

The same reaction in each source database:
- BiGG: Phosphate + 1-Phosphatidyl-1D-myo-inositol 4-phosphate (homo sapiens, C18:1, C18:1) = H2O H2O + Phosphatidylinositol 4,5-bisphosphate (homo sapiens, C18:1, C18:1)

Names: Phosphatidylinositol-4,5-bisphosphate 5-phosphatase (C18:1, C18:1)

Source identifiers: BiGG PI45P5P_18_1_18_1
MetaNetX MNXR102722
